HSPH1: pathway-derived functional interactions
Reactome functional interaction network. Organism: Homo sapiens.

HSPH1 acts on [catalysis] HSPA1B.
HSPH1 is functionally linked, without direction, to [same complex, shared input] SCARF1.
HSPH1 is inhibited by (-) [inhibition] ST13.